Pathway figure: Interplay Between Centrosomes and the Hippo Tumor Suppressor Pathway
Paper: The Interplay Between Centrosomes and the Hippo Tumor Suppressor Pathway. Amanda F. Bolgioni, et al. Chromosome Res. ;24(1):93-104. PMC4726471, F2
Possible Homo sapiens genes, matched automatically to the figure's text: SAV1, MST1, LATS1, LATS2, MDM2

Caption: MST1/2 kinases, in complex with the scaffolding protein SAV1, directly phosphorylate LATS1/2 and MOB1. Phosphorylated MOB1 binds to the auto-inhibitory regions of LATS1/2, which releases LATS1/2 from their inhibitory state and enables auto-phosphorylation on their activation loops. Together, the coordinated actions of MST1/2 and MOB fully activate LATS1/2. Active LATS1/2 then phosphorylate both YAP and TAZ. Phosphorylated YAP and TAZ are sequestered in the cytoplasm through binding to 14-3-3, where they are subsequently proteasomally degraded. Consequently, activation of the Hippo pathway prevents YAP and TAZ from entering the nucleus and activating the TEAD-family of transcription factors to initiate the transcription of genes important for cell growth and survival. In addition, active LATS2 binds to and inhibits MDM2, which is an E3 ubiquitin that targets p53 for proteasomal degradation. Thus, activation of LATS2 also indirectly increases p53 levels. Centrosome amplification is known to promote LATS1/2 activation in an MST1/2-independent manner; however, the mechanisms leading to LATS1/2 activation in this context remain to be determined.
